Ortholog: zinc D-Ala-D-Ala dipeptidase
KEGG ortholog K08641
Symbol: vanX
EC: 3.4.13.22

[Pathways]
- Vancomycin resistance (map01502)
- Two-component system (map02020)

[Modules]
- Vancomycin resistance, D-Ala-D-Lac type (M00651)

[Functional classification]
- KEGG Orthology (KO) > Brite Hierarchies > Protein families: metabolism > Peptidases and inhibitors
- KEGG Orthology (KO) > Brite Hierarchies > Protein families: metabolism > Peptidoglycan biosynthesis and degradation proteins
- KEGG Orthology (KO) > Brite Hierarchies > Protein families: signaling and cellular processes > Antimicrobial resistance genes
- Enzymes > 3. Hydrolases > 3.4  Acting on peptide bonds (peptidases) > 3.4.13  Dipeptidases > 3.4.13.22  D-Ala-D-Ala dipeptidase
- Peptidases and inhibitors > Metallo peptidases > Family M15: zinc D-Ala-D-Ala carboxypeptidase family
- Peptidoglycan biosynthesis and degradation proteins > Peptidoglycan biosynthesis and degradation > Carboxypeptidase
- Antimicrobial resistance genes > Gene sets > Vancomycin resistance modules > Vancomycin resistance, D-Ala-D-Lac type

[Genes in model organisms]
- Escherichia coli K-12 MG1655: ddpX
- Mycobacterium tuberculosis H37Rv: lpqR
- Synechocystis sp. PCC 6803: slr1679

[Cross-references]
- COG: COG2173

[References]
- Evers S and Courvalin P. Regulation of VanB-type vancomycin resistance gene expression by the VanS(B)-VanR (B) two-component regulatory system in Enterococcus faecalis V583. J Bacteriol 178:1302-9 (1996) PMID:8631706
- Arthur M et al. Requirement of the VanY and VanX D,D-peptidases for glycopeptide resistance in enterococci. Mol Microbiol 30:819-30 (1998) doi:10.1046/j.1365-2958.1998.01114.x
- Tan AL et al. Molecular cloning and functional characterisation of VanX, a D-alanyl-D-alanine dipeptidase from Streptomyces coelicolor A3(2). Res Microbiol 153:27-32 (2002) doi:10.1016/S0923-2508(01)01282-7
- Hong HJ et al. Characterization of an inducible vancomycin resistance system in Streptomyces coelicolor reveals a novel gene (vanK) required for drug resistance. Mol Microbiol 52:1107-21 (2004) doi:10.1111/j.1365-2958.2004.04032.x
